Fatty acid biosynthesis     (nonadecanoic acid; c19:0) in Acinetobacter baumannii AYE
Subsystem of Curated model of A. baumannii AYE (BioModels MODEL2406250007), a genome-scale metabolic model of Acinetobacter baumannii AYE. It holds 1 reaction and 8 genes.

1. NONAACP
   8 Malonyl-[acyl-carrier protein] + 16 NADPH + Propanoyl-ACP => 8 Acyl carrier protein + 8 CO2 + 16 NADP+ + Nonadecanoyl-ACP  (cytosol)
   Genes: ABAYE_RS07935 or ABAYE_RS08850 or ABAYE_RS11380 or (ABAYE_RS14915 and ABAYE_RS16180 and ABAYE_RS14690 and ABAYE_RS12850 and ABAYE_RS08270)